Lipid metabolism in Mus musculus (Mouse)

Class: Lipid metabolism

Member: Dehydrodolichyl diphosphate synthase complex subunit Dhdds, gene Dhdds, UniProt Q99KU1, EC 2.5.1.87
  n isopentenyl diphosphate + (2E,6E)-farnesyl diphosphate = a di-trans,poly-cis-polyprenyl diphosphate + n diphosphate [RHEA:53008]
  Cofactors: Mg(2+)
  Location: Endoplasmic reticulum membrane; Peripheral membrane protein
  Evidence for the pathway: by similarity
Member: Glycine-N-acyltransferase-like protein 3, gene Glyatl3, UniProt E9Q5L8, EC 2.3.1.13
  an acyl-CoA + glycine = an N-acylglycine + CoA + H(+) [RHEA:19869] PMID:27016726
  (9Z)-octadecenoyl-CoA + glycine => N-(9Z-octadecenoyl)glycine + CoA + H(+) [RHEA:51272] PMID:27016726
  hexadecanoyl-CoA + glycine => N-hexadecanoylglycine + CoA + H(+) [RHEA:58536] PMID:27016726
  Function: Catalyzes the conjugation of long-chain fatty acyl-CoA thioester and glycine to produce long-chain N-(fatty acyl)glycine, an intermediate in the primary fatty acid amide biosynthetic pathway.
  Evidence for the pathway: experimental (PMID:27016726)
Member: Dehydrodolichyl diphosphate synthase complex subunit Nus1, gene Nus1, UniProt Q99LJ8, EC 2.5.1.87
  n isopentenyl diphosphate + (2E,6E)-farnesyl diphosphate = a di-trans,poly-cis-polyprenyl diphosphate + n diphosphate [RHEA:53008]
  Cofactors: Mg(2+)
  Location: Endoplasmic reticulum membrane; Multi-pass membrane protein
  Evidence for the pathway: by similarity
